# Signaling by Galectin
Organism: Homo sapiens
Source: CellPhoneDB v5

Ligand -> receptor pairs (+ joins subunits):
- LGALS9 -> BCR+PTPRC+CD22 (ligand-receptor; PMID 30120235)
- LGALS9 -> P4HB (ligand-receptor; PMID 21670307)
- LGALS9 -> HAVCR2 (ligand-receptor; PMID 27192565)
- LGALS3 -> MERTK (ligand-receptor)

Ligand-side genes: LGALS3 (Galectin-3); LGALS9 (Galectin-9)
Receptor genes: BCR (Breakpoint cluster region protein); CD22 (B-cell receptor CD22); HAVCR2 (Hepatitis A virus cellular receptor 2); MERTK (Tyrosine-protein kinase Mer); P4HB (Protein disulfide-isomerase); PTPRC (Receptor-type tyrosine-protein phosphatase C)